Reaction: Homoglutathione-phenylglyoxal hemithioacetal <-> S-Mandelylhomoglutathione (SABIO-RK)

Glycine max: lactoylglutathione lyase (EC 4.4.1.5).
  Homoglutathione-phenylglyoxal hemithioacetal => S-Mandelylhomoglutathione; recombinant; pH 7.5, 30 °C; concentration(unknown compound) 0.0005625 mg/ml, Km(Homoglutathione-phenylglyoxal hemithioacetal) 2.677e-05 ± 1.495e-05 M, Vmax 2.11e-08 ± 3.584e-09 katal, concentration(Homoglutathione-phenylglyoxal hemithioacetal) 1.4e-05 to 0.000138 M